Pathway figure: Reversal of chemotherapy resistance in gastric cancer with traditional Chinese medicine as sensitizer: potential mechanism of action
Paper: Reversal of chemotherapy resistance in gastric cancer with traditional Chinese medicine as sensitizer: potential mechanism of action. Chencong Zhou, et al. Front Oncol. 2025;15(NA). PMC11882405, F7
Candidate Homo sapiens genes, from OCR of the figure and alias matching: TNF, MYD88, TRAF2, TRAF5, TAB2, LTBR, TRAF3, TBK1, RELA, RELB

Caption: The NF−κB signaling pathway
